# trpEDCFBA-hisC-tyrA-aroE

Organism: Bacillus subtilis 168
Source: DBTBS 4.1

Genes
Genes Synonyms Direction Genome position Function COG ID
trpE
- 2375869..2377416 COG0147EH
trpD
- 2374881..2375897 COG0547E
trpC
- 2374139..2374888 COG0134E
trpF
- 2373487..2374134 COG0135E
trpB
- 2372304..2373506 COG0133E
trpA
- 2371508..2372311 COG0159E
hisC aroJ - 2370415..2371497 COG0079E
tyrA
- 2369251..2370366 COG0287E
aroE
- 2367954..2369240 COG0128E

Operon evidence: integrative plasmids to interrupt transcription
Reference: Shimotsu H & Henner DJ (1984), Henner DJ, et al. (1985), Henner DJ, et al. (1986), Shimotsu H, et al. (1986), Babitzke P & Gollnick P (2001)
Comments: Transcription starting from the promoter in front of aroF leads to an aroFBH-trpEDCFVA-hisC-tyrA-aroE transcript and an aroFBH transcript, terminating at the terminator/antiterminator structure in front of trpE, as shown by Northern blotting, 3' S1 nuclease mapping, promoter deletions, site-directed mutagenesis, and reporter gene fusions. Readthrough transcription takes place under tryptophan limitation. The MtrB product (TRAP) causes both transcriptional and translational attenuation. In case of transcriptional attenuation, termination occurs at the GT in the T-stretch TTTATTTGT. NusA stimulates transcriptional pausing and termination. Translational attenuation may be followed by transcriptional attenuation further downstream: The absence of the ribosome allows access of the Rho protein to the nascent mRNA transcript, resulting in Rho-dependent transcriptional termination. An internal promoter may exist upstream of hisC.

Promoters

Binding factor Regulation Location Absolute position Binding seq.(cis-element) Experimental evidence
Rho Negative ND ND ND Yakhnin H, et al. (2001): DB RG HB
SigA Promoter -47:+8 2377612..2377666 CCGATTTATCATTGACAAAAAATACTGAATTGTAATACGATAAGAACAGCTTAGA Shimotsu H & Henner DJ (1984): S1 DP RG
Shimotsu H, et al. (1986): S1
MtrB Negative ND 2377529..2377584 TAGAATGAGTTGAGTTAGAGAATAGGGTAGCAGAGAATGAGTTTAGTTGAGCTGAG Steinberg W (1974): anthranilate and tryptophan synthase measurement
Kane JF (1977): DB, tryptophan excretion measurement
Shimotsu H & Henner DJ (1984): DP
Shimotsu H, et al. (1986): NB DP SDM RG
Kuroda MI, et al. (1988): DP RG
Gollnick P, et al. (1990): DB RG OV
Babitzke P, et al. (1992): RG OV
Otridge J & Gollnick P (1993): RO NB GS
Babitzke P & Yanofsky C (1993): RO NB OV GS DP
Babitzke P, et al. (1994): filter binding assay, FT
Antson AA, et al. (1995): DP RG SDM
Merino E, et al. (1995): RG SDM DP
Lee AI, et al. (1996): DB RG DP
Yang M, et al. (1997): RG GS DB
Du H & Babitzke P (1998): RG DB, in-vitro translation, ribosome toeprint, RNA structure mapping
Sudershana S, et al. (1999): DP RG SDM DB GS OV NB, in-vitro transcription
Du H, et al. (2000): GS FT RG DP
Valbuzzi A & Yanofsky C (2001): DB RG
Yakhnin AV & Babitzke P (2002): RO

Terminator

Terminator sequence Absolute position Position from stop codon Free energy [kcal/mol] Downstream of
CATTATGTTTATTCTACCCAAAAGAAGTCTTTCTTTTGGGTTTATTTGTTATATA
                >>>>>>>>>>    <<<<<<<<<<
2377488..2377511
-1642..-1619
-14.9
trpE
AAAAATCCTGAAGTTTTACTTCAGGATTTTTTATGCAGATC
     >>>>>>>>>   <<<<<<<<<
2367939..2367959
-5..15
-14.6
aroE
